beta-Alanyl-CoA (cpd01560) in ModelSEED biochemistry

formula C24H38N8O17P3S, charge -3, mass 836.0; SMILES CC(C)(COP(=O)([O-])OP(=O)([O-])OC[C@H]1O[C@@H](n2cnc3c(N)ncnc32)[C@H](O)[C@@H]1OP(=O)([O-])[O-])[C@@H](O)C(=O)NCCC(=O)NCCSC(=O)CC[NH3+]; InChIKey RUWSXZUPLIXLGD-IEXPHMLFSA-K

Synonyms: 3'-phosphonatoadenosine 5'-{3-[(3R)-4-{[3-({2-[(3-azaniumylpropanoyl)sulfanyl]ethyl}amino)-3-oxopropyl]amino}-3-hydroxy-2,2-dimethyl-4-oxobutyl] diphosphate}; 3-aminopropionyl-CoA(3-); S-beta-Ala-CoA(3-); S-beta-alanyl-CoA(3-); beta-Ala-CoA(3-); beta-alanyl-CoA trianion; beta-alanyl-coenzyme A(3-)

KEGG C02335; MetaCyc BETA-ALANYL-COA; ChEBI 57362

Formed in:
- beta-Alanine => beta-Alanyl-CoA (rxn14349, EC 2.8.3.-)
Consumed in:
- H2O + beta-Alanyl-CoA => CoA + H+ + beta-Alanine (rxn00663)
- beta-Alanyl-CoA <=> NH3 + Acrylyl-CoA (rxn02182, EC 4.3.1.6)